A human disease entry

[Pathogens]
- Staphylococcus aureus
- Streptococcus pneumoniae
- Haemophilus influenza
- Kingela kingae
- Neisseria meningiditis
- Salmonella spp.
- Escherichia coli
- Pseudomonas aeruginosa
- Neisseria gonorrhea

Name of this disease: Septic arthritis
KEGG disease H01442
Also called: Pyogenic arthritis
Category: Bacterial infectious disease

Septic arthritis is defined as a purulent infection in a joint cavity. The infection commonly reaches the joint in children by hematogenous spread or by direct extension of pathogenic bacteria. Staphylococcus aureus, Haemophilus influenzae type-b, and Group A Streptococcus, Streptococcus pneumoniae, Kingella kingae, Neisseria meningitidis and Salmonella spp. are the predominant anaerobic bacteria that cause arthritis in children. One of the most predominant aetiologic agent of septic arthritis in all age groups is Staphylococcus aureus. Also, Gonococcal arthritis can occur in sexually active adolescents.

[Classification]
- Human diseases in ICD-11 classification > 15 Diseases of the musculoskeletal system or connective tissue > Arthropathies > Infection related arthropathies > FA10  Direct infections of joint
- Genome-based classification of infectious diseases > Bacterial infections > Infections caused by bacteria

[Cross-references]
- ICD-11: FA10
- MeSH: D001170
- MedlinePlus: 000430

[References]
- Bar-Natan M et al. Sternoclavicular infectious arthritis in previously healthy adults. Semin Arthritis Rheum 32:189-95 (2002) PMID:12528083 [pathogen]
- Brook I. Joint and bone infections due to anaerobic bacteria in children. Pediatr Rehabil 5:11-9 (2002) doi:10.1080/1363849021000007150
